Hierarchy: Messenger RNA Biogenesis
KEGG BRITE hierarchy ko03019

## Eukaryotic type
mRNA processing factors
  5' end processing
    Capping factors
      K00565 RNMT; mRNA (guanine-N7-)-methyltransferase [EC:2.1.1.56]
      K13917 RNGTT; mRNA-capping enzyme [EC:2.7.7.50 3.6.1.74]
      K04563 CDC28, CDC2; cyclin-dependent kinase [EC:2.7.11.22]
      K02202 CDK7; cyclin-dependent kinase 7 [EC:2.7.11.22 2.7.11.23]
      K00987 CEG1; mRNA guanylyltransferase [EC:2.7.7.50]
      K01098 CET1; polynucleotide 5'-triphosphatase [EC:3.6.1.74]
      K14589 CMTR1, FTSJD2, MTR1; cap1 methyltransferase [EC:2.1.1.57]
      K14590 CMTR2, FTSJD1, AFT; cap2 methyltransferase [EC:2.1.1.296]
      K18776 MTR2, MT48; cap2 methyltransferase [EC:2.1.1.296]
      K18777 MTR3, MT57; cap3/cap4 methyltransferase [EC:2.1.1.-]
      K18708 FAM103A1; RNMT-activating mini protein
    Cap binding complex
      K12882 NCBP1, CBP80; nuclear cap-binding protein subunit 1
      K12883 NCBP2, CBP20; nuclear cap-binding protein subunit 2
  3' end processing
    Pre-mRNA cleavage factor Im (CFIm)
      K14397 NUDT21, CPSF5, CFIM25; cleavage and polyadenylation specificity factor subunit 5
      K14398 CPSF6_7; cleavage and polyadenylation specificity factor subunit 6/7
    Pre-mRNA cleavage factor IIm (CFIIm)
      K14399 CLP1, HERB; polyribonucleotide 5'-hydroxyl-kinase [EC:2.7.1.78]
      K14400 PCF11; pre-mRNA cleavage complex 2 protein Pcf11
    Cleavage and polyadenylation specificity factor (CPSF) complex
      K14401 CPSF1, CFT1; cleavage and polyadenylation specificity factor subunit 1
      K14402 CPSF2, CFT2; cleavage and polyadenylation specificity factor subunit 2
      K14403 CPSF3, YSH1; cleavage and polyadenylation specificity factor subunit 3 [EC:3.1.27.-]
      K14404 CPSF4, YTH1; cleavage and polyadenylation specificity factor subunit 4
      K14405 FIP1L1, FIP1; pre-mRNA 3'-end-processing factor FIP1
      K15541 MPE1; protein MPE1
      K15542 PFS2; polyadenylation factor subunit 2
      K14962 WDR82, SWD2, CPS35; COMPASS component SWD2
      K15543 REF2; RNA end formation protein 2
      K06269 PPP1C; serine/threonine-protein phosphatase PP1 catalytic subunit [EC:3.1.3.16]
      K15544 SSU72; RNA polymerase II subunit A C-terminal domain phosphatase SSU72 [EC:3.1.3.16]
    Cleavage stimulation factor (CSTF) complex
      K14406 CSTF1; cleavage stimulation factor subunit 1
      K14407 CSTF2, RNA15; cleavage stimulation factor subunit 2
      K14408 CSTF3, RNA14; cleavage stimulation factor subunit 3
      K06100 SYMPK; symplekin
    U7-dependent histone pre-mRNA processing factors
      K11086 SNRPB, SMB; small nuclear ribonucleoprotein B and B'
      K11088 SNRPD3, SMD3; small nuclear ribonucleoprotein D3
      K11097 SNRPE, SME; small nuclear ribonucleoprotein E
      K11098 SNRPF, SMF; small nuclear ribonucleoprotein F
      K11099 SNRPG, SMG; small nuclear ribonucleoprotein G
      K25591 LSM10; U7 snRNA-associated Sm-like protein LSm10
      K25592 LSM11; U7 snRNA-associated Sm-like protein LSm11
      K14402 CPSF2, CFT2; cleavage and polyadenylation specificity factor subunit 2
      K14403 CPSF3, YSH1; cleavage and polyadenylation specificity factor subunit 3 [EC:3.1.27.-]
      K14407 CSTF2, RNA15; cleavage stimulation factor subunit 2
      K06100 SYMPK; symplekin
      K18710 SLBP; histone RNA hairpin-binding protein
      K25593 CASP8AP2; CASP8-associated protein 2
    DRB sensitivity inducing factor (DSIF) complex
      K15171 SUPT4H1, SPT4; transcription elongation factor SPT4
      K15172 SUPT5H, SPT5; transcription elongation factor SPT5
    N6-methyltransferase complex
      K05925 METTL3; mRNA m6A methyltransferase catalytic subunit [EC:2.1.1.348]
      K23960 METTL14; mRNA m6A methyltransferase non-catalytic subunit
      K24174 METTL4; N(6)-adenine-specific DNA methyltransferase [EC:2.1.1.72]
      K11393 METTL16, METT10D; U6 snRNA m6A methyltransferase [EC:2.1.1.346]
      K22824 WTAP; pre-mRNA-splicing regulator WTAP
      K22910 VIRMA; protein virilizer
      K13190 RBM15; RNA-binding protein 15
      K22909 ZC3H13; zinc finger CCCH domain-containing protein 13
      K15685 CBLL1; E3 ubiquitin-protein ligase Hakai [EC:2.3.2.27]
    Poly(A) addition factors
      K14376 PAP; poly(A) polymerase [EC:2.7.7.19]
      K14079 PAPD4, GLD2; poly(A) RNA polymerase GLD2 [EC:2.7.7.19]
      K18709 TUT1; speckle targeted PIP5K1A-regulated poly(A) polymerase [EC:2.7.7.19 2.7.7.52]
    Negative regulators of mRNA 3' end processing
      K10683 BARD1; BRCA1-associated RING domain protein 1
      K13192 RBM26; RNA-binding protein 26
      K19469 FTO; mRNA N6-methyladenine demethylase [EC:1.14.11.53]
      K10767 ALKBH5; mRNA N6-methyladenine demethylase [EC:1.14.11.53]
      K23600 TARDBP, TDP43; TAR DNA-binding protein 43
  Other processing factors
    K18711 DHX40; ATP-dependent RNA helicase DHX40 [EC:5.6.2.6]
    K13102 KIN; DNA/RNA-binding protein KIN17
    K24975 METTL8; mRNA N(3)-methylcytidine methyltransferase METTL8 [EC:2.1.1.-]
    K23040 METTL22; methyltransferase-like protein 22 [EC:2.1.1.-]
    K23033 TENT5A_B, FAM46A_B; terminal nucleotidyltransferase 5A/B [EC:2.7.7.-]
    K23034 TENT5C, FAM46C; terminal nucleotidyltransferase 5C [EC:2.7.7.19]
    K23035 TENT5D, FAM46D; terminal nucleotidyltransferase 5D [EC:2.7.7.19]
    K23038 ZC3H14; zinc finger CCCH domain-containing protein 14
    K27103 SRRT, ARS2; serrate RNA effector molecule
    K23039 NAB2; nuclear polyadenylated RNA-binding protein NAB2
mRNA surveillance and transport factors
  Transport factors
    EJC complex
      K12876 RBM8A, Y14; RNA-binding protein 8A
      K12877 MAGOH; protein mago nashi
      K12881 THOC4, ALYREF; THO complex subunit 4
      K12812 DDX39B, UAP56, SUB2; ATP-dependent RNA helicase UAP56/SUB2 [EC:5.6.2.7]
      K13025 EIF4A3, FAL1; ATP-dependent RNA helicase [EC:5.6.2.7]
      K25178 CCDC174; coiled-coil domain-containing protein 174
      K14323 CASC3, MLN51; protein CASC3
      K14324 SAP18; histone deacetylase complex subunit SAP18
      K13114 PNN; pinin
      K12875 ACIN1, ACINUS; apoptotic chromatin condensation inducer in the nucleus
      K14325 RNPS1; RNA-binding protein with serine-rich domain 1
      K13171 SRRM1, SRM160; serine/arginine repetitive matrix protein 1
    TREX complex
      K12878 THOC1; THO complex subunit 1
      K12879 THOC2; THO complex subunit 2
      K12880 THOC3; THO complex subunit 3
      K12881 THOC4, ALYREF; THO complex subunit 4
      K13174 THOC5; THO complex subunit 5
      K13175 THOC6; THO complex subunit 6
      K13176 THOC7; THO complex subunit 7
      K28424 CHTOP; chromatin target of PRMT1 protein
      K18712 HPR1; THO complex subunit HPR1
      K18713 THP2; THO complex subunit THP2
      K18714 MFT1; THO complex subunit MFT1
    TREX-2 complex
      K23801 PCID2, THP1; nuclear mRNA export protein PCID2/THP1
      K10881 SHFM1, DSS1, RPN15; 26 proteasome complex subunit DSS1
      K11368 ENY2, DC6, SUS1; enhancer of yellow 2 transcription factor
      K10840 CETN2; centrin-2
      K16466 CETN3, CDC31; centrin-3
      K24317 MCM3AP; germinal-center associated nuclear protein [EC:2.3.1.48]
      K23719 SAC3; nuclear mRNA export protein SAC3
    Nuclear pore complex
      K09291 TPR, MLP1, MLP2; nucleoprotein TPR
      K14298 RAE1, GLE2; mRNA export factor
      K14004 SEC13; protein transport protein SEC13
      K14302 NUP37; nuclear pore complex protein Nup37
      K14304 NUP85; nuclear pore complex protein Nup85
      K14305 NUP43; nuclear pore complex protein Nup43
      K14295 NUP50, NPAP60; nuclear pore complex protein Nup50
      K14308 NUP54, NUP57; nuclear pore complex protein Nup54
      K14306 NUP62, NSP1; nuclear pore complex protein Nup62
      K14318 NUP88; nuclear pore complex protein Nup88
      K14309 NUP93, NIC96; nuclear pore complex protein Nup93
      K14297 NUP98, ADAR2, NUP116; nuclear pore complex protein Nup98-Nup96
      K14301 NUP107, NUP84; nuclear pore complex protein Nup107
      K14300 NUP133; nuclear pore complex protein Nup133
      K14311 NUP188; nuclear pore complex protein Nup188
      K14296 NUP153; nuclear pore complex protein Nup153
      K14312 NUP155, NUP170, NUP157; nuclear pore complex protein Nup155
      K14303 NUP160, NUP120; nuclear pore complex protein Nup160
      K14313 NUP35, NUP53; nuclear pore complex protein Nup53
      K14310 NUP205, NUP192; nuclear pore complex protein Nup205
      K14314 NUP210, GP210; nuclear pore complex protein Nup210
      K14317 NUP214, CAN; nuclear pore complex protein Nup214
      K14316 POM121, NUP121; nuclear pore complex protein Nup121
      K14307 NUPL1, NUP49; nucleoporin p58/p45
      K14321 NUPL2, NUP42, CG1; nucleoporin-like protein 2
      K14315 NDC1, TMEM48; nucleoporin NDC1
      K14299 SEH1; nucleoporin SEH1
      K12172 RANBP2, NUP358; E3 SUMO-protein ligase RanBP2 [EC:2.3.2.-]
      K03345 SENP2, AXAM2; sentrin-specific protease 2 (axin associating molecule) [EC:3.4.22.68]
      K14320 AAAS; aladin
      K18715 NUP159; nucleoporin NUP159
      K18716 NUP42, RIP1; nucleoporin NUP42
      K18717 ASM4, NUP59; nucleoporin ASM4
      K18718 NUP60; nucleoporin NUP60
      K18719 NUP82; nucleoporin NUP82
      K18720 NUP145; nucleoporin NUP145
      K18721 NUP1; nucleoporin NUP1
      K18722 NUP2; nucleoporin NUP2
      K16466 CETN3, CDC31; centrin-3
      K18723 GLE1; nucleoporin GLE1
      K14284 NXF, TAP, MEX67; nuclear RNA export factor
      K14285 NXT1_2, P15; NTF2-related export protein 1/2
      K26564 NPAP1; nuclear pore-associated protein 1
      K14543 MTR2; mRNA transport regulator MTR2
      K18724 POM34; nucleoporin POM34
      K18725 POM152; nucleoporin POM152
      K14017 SNL1; HSP70 co-chaperone SNL1
    Ran-mediated transport factors
      K07936 RAN; GTP-binding nuclear protein Ran
      K18646 ANP32A_C_D; acidic leucine-rich nuclear phosphoprotein 32 family member A/C/D
      K18647 ANP32B; acidic leucine-rich nuclear phosphoprotein 32 family member B
      K05475 TNFSF13, APRIL, CD256; tumor necrosis factor ligand superfamily member 13
      K13088 ELAVL1, HUR; ELAV-like protein 1
      K13208 ELAVL2_3_4; ELAV like protein 2/3/4
      K18726 FAF2, UBXD8; FAS-associated factor 2
      K13525 VCP, CDC48; transitional endoplasmic reticulum ATPase
      K21806 VCPKMT, METTL21D; protein N-lysine methyltransferase METTL21D [EC:2.1.1.-]
      K18727 TNPO2, IPO3, KPNB2B; transportin-2
      K14290 XPO1, CRM1; exportin-1
      K18460 XPO7, EXP7; exportin-7
      K24115 RANBP17; Ran-binding protein 17
      K14319 RANGAP1; Ran GTPase-activating protein 1
      K14651 TAF15, NPL3; transcription initiation factor TFIID subunit 15
    eIF4F and regulatory proteins
      K03259 EIF4E; translation initiation factor 4E
      K03257 EIF4A; translation initiation factor 4A
      K03260 EIF4G; translation initiation factor 4G
      K03258 EIF4B; translation initiation factor 4B
      K24086 EIF4H; translation initiation factor 4H
      K07205 EIF4EBP1; eukaryotic translation initiation factor 4E binding protein 1
      K18644 EIF4EBP2; eukaryotic translation initiation factor 4E binding protein 2
      K18645 EIF4EBP3; eukaryotic translation initiation factor 4E binding protein 3
      K18728 EIF4ENIF1; eukaryotic translation initiation factor 4E transporter
      K18729 ANGEL; protein angel
      K15516 FMR; fragile X mental retardation protein
      K05749 CYFIP; cytoplasmic FMR1 interacting protein
      K13133 GEMIN5; gem associated protein 5
      K14283 TACC3, maskin; transforming acidic coiled-coil-containing protein 3
      K02602 CPEB, ORB; cytoplasmic polyadenylation element-binding protein
      K11594 DDX3X, bel; ATP-dependent RNA helicase DDX3X [EC:5.6.2.7]
      K18730 GIGYF; PERQ amino acid-rich with GYF domain-containing protein
      K13126 PABPC; polyadenylate-binding protein
      K14322 PAIP1; polyadenylate-binding protein-interacting protein 1
      K27470 PAIP2; polyadenylate-binding protein-interacting protein 2
      K12599 SKI2, SKIV2L; antiviral helicase SKI2 [EC:5.6.2.6]
      K18664 SLH1; antiviral helicase SLH1 [EC:5.6.2.6]
      K23041 DEAF1; deformed epidermal autoregulatory factor 1
      K07575 MCTS, TMA20; malignant T-cell-amplified sequence
      K24272 DENR, TMA22; density-regulated protein
    APOBEC1-ACF complex
      K16932 APOBEC1; C->U-editing enzyme APOBEC1 [EC:3.5.4.36]
      K24978 A1CF; APOBEC1 complementation factor
    Other transport factors
      K14294 WIBG, PYM; partner of Y14 and mago
      K12741 HNRNPA1_3; heterogeneous nuclear ribonucleoprotein A1/A3
      K14411 MSI; RNA-binding protein Musashi
      K14416 HBS1; elongation factor 1 alpha-like protein
      K06965 PELO, DOM34, pelA; protein pelota
      K14396 PABPN1, PABP2; polyadenylate-binding protein 2
      K18731 GFD1; mRNA transport factor GFD1
      K18655 DDX19, DBP5; ATP-dependent RNA helicase DDX19/DBP5 [EC:5.6.2.7]
      K18656 DDX25, GRTH; ATP-dependent RNA helicase DDX25 [EC:5.6.2.7]
      K12867 SYF1, XAB2; pre-mRNA-splicing factor SYF1
      K18732 SARNP, CIP29, THO1; SAP domain-containing ribonucleoprotein
      K11493 RCC1; regulator of chromosome condensation
      K18733 LARP6; la-related protein 6
      K21772 PURA; transcriptional activator protein Pur-alpha
      K21799 PURB; transcriptional activator protein Pur-beta
      K22414 POLDIP3; polymerase delta-interacting protein 3
      K22415 ZC3H11; zinc finger CCCH domain-containing protein 11
      K23802 LENG8, THP3; SAC3 family protein LENG8/THP3
      K24823 PATL2; protein PAT1 homolog 2
      K23799 YRA2; RNA annealing protein YRA2
      K28506 GBP2, HRB1; serine/arginine (SR)-type shuttling mRNA binding protein
  Surveillance factors
    Surveillance complex
      K03265 ETF1, ERF1; peptide chain release factor subunit 1
      K03267 ERF3, GSPT; peptide chain release factor subunit 3
      K14326 UPF1, RENT1; regulator of nonsense transcripts 1 [EC:5.6.2.5 5.6.2.3]
      K14327 UPF2, RENT2; regulator of nonsense transcripts 2
      K14328 UPF3, RENT3; regulator of nonsense transcripts 3
    Protein phosphatase 2A
      K04382 PPP2C; serine/threonine-protein phosphatase 2A catalytic subunit [EC:3.1.3.16]
      K03456 PPP2R1; serine/threonine-protein phosphatase 2A regulatory subunit A
      K04354 PPP2R2; serine/threonine-protein phosphatase 2A regulatory subunit B
      K11583 PPP2R3; serine/threonine-protein phosphatase 2A regulatory subunit B''
      K11584 PPP2R5; serine/threonine-protein phosphatase 2A regulatory subunit B'
    Other surveillance factors
      K08873 SMG1; serine/threonine-protein kinase SMG1 [EC:2.7.11.1]
      K11125 SMG5, EST1B; protein SMG5
      K11124 SMG6, EST1A; protein SMG6 [EC:3.1.-.-]
      K14409 SMG7, EST1C; protein SMG7
      K18734 SMG8; protein SMG8
      K18735 SMG9; protein SMG9
      K18730 GIGYF; PERQ amino acid-rich with GYF domain-containing protein
      K19539 SECISBP2, SBP2; selenocysteine insertion sequence-binding protein 2
      K20101 DHX34; ATP-dependent RNA helicase DHX34 [EC:5.6.2.6]
      K24887 GTPBP1; GTP-binding protein 1
  Factors involved in mRNA localization
    Cargo complex
      K18736 SHE2; SWI5-dependent HO expression protein 2
      K18737 SHE3; SWI5-dependent HO expression protein 3
      K14844 PUF6; pumilio homology domain family member 6
      K18738 HEK; heterogeneous nuclear rnp K-like protein
      K10357 MYO5; myosin V
      K18658 ASH1; transcriptional regulatory protein ASH1
      K18739 BICD; protein bicaudal D
      K18740 EXD1, EGL; exonuclease 3'-5' domain-containing protein 1
    Factors that have mRNA localization signals
      K05692 ACTB_G1; actin beta/gamma 1
      K17269 MBP; myelin basic protein
      K07606 VIM; vimentin
      K14739 MT1_2; metallothionein 1/2
      K04377 MYC; Myc proto-oncogene protein
      K18659 BCD; homeotic protein bicoid
      K05495 GDF1; growth differentiation factor 1
      K10180 TBX6; T-box protein 6
      K18741 NANOS1, NOS1; protein nanos 1
      K18742 OSK; maternal effect protein oskar
      K02524 K10; DNA binding protein (fs(1)K10, female sterile(1)K10)
      K02447 GRK; protein gruken
      K09090 HESN; hairy and enhancer of split, invertebrate
    Trans-acting binding proteins
      K12965 ZBP1, DAI; Z-DNA binding protein 1
      K13210 FUBP; far upstream element-binding protein
      K03231 EEF1A; elongation factor 1-alpha
      K03233 EEF1G; elongation factor 1-gamma
      K13158 HNRNPA2B1; heterogeneous nuclear ribonucleoprotein A2/B1
      K16220 HAX1; HCLS1-associated protein X-1
      K15044 AGFG1; Arf-GAP domain and FG repeats-containing protein 1
      K17597 STAU; double-stranded RNA-binding protein Staufen
      K13197 IGF2BP3; insulin-like growth factor 2 mRNA-binding protein 3
      K13218 PTBP1, PTB; polypyrimidine tract-binding protein 1
      K03102 SQD; squid
      K02602 CPEB, ORB; cytoplasmic polyadenylation element-binding protein
    Other mRNA localization factors
      K15516 FMR; fragile X mental retardation protein
      K05749 CYFIP; cytoplasmic FMR1 interacting protein
      K13162 PCBP2; poly(rC)-binding protein 2
      K21444 PCBP3_4; poly(rC)-binding protein 3/4
      K18743 CAPRIN1, GPIAP1; caprin-1
      K18744 CAPRIN2, EEG1; caprin-2
      K02177 BRU; bruno
      K18745 EXU; maternal protein exuperantia
      K09276 YBX1, NSEP1; Y-box-binding protein 1
      K18746 CUP; protein cup
      K18747 SXL; protein sex-lethal
      K18748 SSD1; protein SSD1
  mRNA cycle factors
    Common to processing body (P body) and stress granule
      K12618 XRN1, SEP1, KEM1; 5'-3' exoribonuclease 1 [EC:3.1.13.-]
      K11593 ELF2C, AGO; eukaryotic translation initiation factor 2C
      K03259 EIF4E; translation initiation factor 4E
      K14326 UPF1, RENT1; regulator of nonsense transcripts 1 [EC:5.6.2.5 5.6.2.3]
      K11594 DDX3X, bel; ATP-dependent RNA helicase DDX3X [EC:5.6.2.7]
      K17642 DDX3Y; ATP-dependent RNA helicase DDX3Y [EC:5.6.2.7]
      K12614 DDX6, RCK, DHH1; ATP-dependent RNA helicase DDX6/DHH1 [EC:5.6.2.7]
      K15686 MEX3, RKHD; RNA-binding protein MEX3 [EC:2.3.2.27]
      K08290 FASTK; Fas-activated serine/threonine kinase [EC:2.7.11.8]
      K18749 LSM14, RAP55, SCD6; protein LSM14
      K12889 PCBP1; poly(rC)-binding protein 1
      K13162 PCBP2; poly(rC)-binding protein 2
      K09276 YBX1, NSEP1; Y-box-binding protein 1
      K16682 AJUBA, LIMD1, WTIP; LIM domain-containing protein
      K16932 APOBEC1; C->U-editing enzyme APOBEC1 [EC:3.5.4.36]
      K18750 APOBEC3; C->U-editing enzyme APOBEC3 [EC:3.5.4.-]
      K18422 MOV10; helicase MOV-10 [EC:5.6.2.5]
      K18751 PNRC2; proline-rich nuclear receptor coactivator 2
      K18752 TNPO1, IPO2, KPNB2; transportin-1
      K08873 SMG1; serine/threonine-protein kinase SMG1 [EC:2.7.11.1]
      K11125 SMG5, EST1B; protein SMG5
      K11124 SMG6, EST1A; protein SMG6 [EC:3.1.-.-]
      K14409 SMG7, EST1C; protein SMG7
      K15308 TTP; tristetraprolin
      K18753 ZFP36L; butyrate response factor
      K18754 LIN28; protein lin-28
      K04533 HD; huntingtin
      K18755 IPO8, RANBP8; importin-8
      K18756 BICC1, BICC; protein bicaudal C
      K12741 HNRNPA1_3; heterogeneous nuclear ribonucleoprotein A1/A3
      K04345 PKA; protein kinase A [EC:2.7.11.11]
      K18757 LARP1; la-related protein 1
      K23625 ATXN2_2L; ataxin 2/2L
    P-body specific factors
      K12613 DCP2; mRNA-decapping enzyme subunit 2 [EC:3.6.1.62]
      K12610 DCP1A; mRNA-decapping enzyme 1A [EC:3.-.-.-]
      K12611 DCP1B; mRNA-decapping enzyme 1B [EC:3.-.-.-]
      K12612 DCP1; mRNA-decapping enzyme subunit 1
      K12620 LSM1; U6 snRNA-associated Sm-like protein LSm1
      K12621 LSM2; U6 snRNA-associated Sm-like protein LSm2
      K12622 LSM3; U6 snRNA-associated Sm-like protein LSm3
      K12623 LSM4; U6 snRNA-associated Sm-like protein LSm4
      K12624 LSM5; U6 snRNA-associated Sm-like protein LSm5
      K12625 LSM6; U6 snRNA-associated Sm-like protein LSm6
      K12626 LSM7; U6 snRNA-associated Sm-like protein LSm7
      K12627 LSM8; U6 snRNA-associated Sm-like protein LSm8
      K10407 KLC; kinesin light chain
      K10357 MYO5; myosin V
      K07374 TUBA; tubulin alpha
      K02602 CPEB, ORB; cytoplasmic polyadenylation element-binding protein
      K13133 GEMIN5; gem associated protein 5
      K14283 TACC3, maskin; transforming acidic coiled-coil-containing protein 3
      K18412 TNRC6, GW182; trinucleotide repeat-containing gene 6 protein
      K12604 CNOT1, NOT1; CCR4-NOT transcription complex subunit 1
      K12605 CNOT2, NOT2; CCR4-NOT transcription complex subunit 2
      K12580 CNOT3, NOT3; CCR4-NOT transcription complex subunit 3
      K10643 CNOT4, NOT4, MOT2; CCR4-NOT transcription complex subunit 4 [EC:2.3.2.27]
      K12603 CNOT6, CCR4; CCR4-NOT transcription complex subunit 6 [EC:3.1.13.4]
      K12581 CNOT7_8, CAF1, POP2; CCR4-NOT transcription complex subunit 7/8
      K26671 GARRE1; granule associated Rac and RHOG effector protein 1
      K18758 DIS3L2; DIS3-like exonuclease 2 [EC:3.1.13.-]
      K12571 PAN2; PAB-dependent poly(A)-specific ribonuclease subunit 2 [EC:3.1.13.4]
      K12572 PAN3; PAB-dependent poly(A)-specific ribonuclease subunit 3
      K14443 TOB; protein Tob/BTG
      K18728 EIF4ENIF1; eukaryotic translation initiation factor 4E transporter
      K12617 PATL1, PAT1; DNA topoisomerase 2-associated protein PAT1
      K18759 EDC1_2; enhancer of mRNA-decapping protein 1/2
      K12615 EDC3; enhancer of mRNA-decapping protein 3
      K12616 EDC4; enhancer of mRNA-decapping protein 4
      K18760 NANOS2, NOS2; protein nanos 2
      K18761 NANOS3, NOS3; protein nanos 3
      K14327 UPF2, RENT2; regulator of nonsense transcripts 2
      K14328 UPF3, RENT3; regulator of nonsense transcripts 3
      K10651 TRIM21, SSA1; tripartite motif-containing protein 21 [EC:2.3.2.27]
      K12035 TRIM71; tripartite motif-containing protein 71 [EC:2.3.2.27]
      K03015 RPB7, POLR2G; DNA-directed RNA polymerase II subunit RPB7
      K16195 EIF2AK2; eukaryotic translation initiation factor 2-alpha kinase 2 [EC:2.7.11.1]
      K18762 ZAR1; zygote arrest protein 1
      K20102 YTHDF; YTH domain-containing family protein
    Stress granule specific factors
      K13201 TIA1, TIAL1; nucleolysin TIA-1/TIAR
      K13126 PABPC; polyadenylate-binding protein
      K17597 STAU; double-stranded RNA-binding protein Staufen
      K15516 FMR; fragile X mental retardation protein
      K12965 ZBP1, DAI; Z-DNA binding protein 1
      K13088 ELAVL1, HUR; ELAV-like protein 1
      K17265 G3BP1; Ras GTPase-activating protein-binding protein 1 [EC:5.6.2.5 5.6.2.3]
      K24983 G3BP2; Ras GTPase-activating protein-binding protein 2
      K15026 EIF2A; translation initiation factor 2A
      K03253 EIF3B; translation initiation factor 3 subunit B
      K03257 EIF4A; translation initiation factor 4A
      K13025 EIF4A3, FAL1; ATP-dependent RNA helicase [EC:5.6.2.7]
      K03258 EIF4B; translation initiation factor 4B
      K03260 EIF4G; translation initiation factor 4G
      K04373 RPS6KA; ribosomal protein S6 kinase alpha-1/2/3/6 [EC:2.7.11.1]
      K14753 RACK1; guanine nucleotide-binding protein subunit beta-2-like 1 protein
      K03173 TRAF2; TNF receptor-associated factor 2 [EC:2.3.2.27]
      K14284 NXF, TAP, MEX67; nuclear RNA export factor
      K11407 HDAC6; histone deacetylase 6 [EC:3.5.1.98]
      K18404 TDRD3; tudor domain-containing protein 3
      K18763 LARP4; la-related protein 4
mRNA degradation factors
  5'-3' decay
    Decapping complex
      K12610 DCP1A; mRNA-decapping enzyme 1A [EC:3.-.-.-]
      K12611 DCP1B; mRNA-decapping enzyme 1B [EC:3.-.-.-]
      K12612 DCP1; mRNA-decapping enzyme subunit 1
      K12613 DCP2; mRNA-decapping enzyme subunit 2 [EC:3.6.1.62]
      K12614 DDX6, RCK, DHH1; ATP-dependent RNA helicase DDX6/DHH1 [EC:5.6.2.7]
      K18759 EDC1_2; enhancer of mRNA-decapping protein 1/2
      K12615 EDC3; enhancer of mRNA-decapping protein 3
      K12616 EDC4; enhancer of mRNA-decapping protein 4
      K12617 PATL1, PAT1; DNA topoisomerase 2-associated protein PAT1
    Lsm complex
      K12620 LSM1; U6 snRNA-associated Sm-like protein LSm1
      K12621 LSM2; U6 snRNA-associated Sm-like protein LSm2
      K12622 LSM3; U6 snRNA-associated Sm-like protein LSm3
      K12623 LSM4; U6 snRNA-associated Sm-like protein LSm4
      K12624 LSM5; U6 snRNA-associated Sm-like protein LSm5
      K12625 LSM6; U6 snRNA-associated Sm-like protein LSm6
      K12626 LSM7; U6 snRNA-associated Sm-like protein LSm7
      K12627 LSM8; U6 snRNA-associated Sm-like protein LSm8
    5' exonucleases
      K12618 XRN1, SEP1, KEM1; 5'-3' exoribonuclease 1 [EC:3.1.13.-]
      K12619 XRN2, RAT1; 5'-3' exoribonuclease 2 [EC:3.1.13.-]
      K20553 XRN4; 5'-3' exoribonuclease 4 [EC:3.1.13.-]
      K16855 NUDT16; U8 snoRNA-decapping enzyme [EC:3.6.1.62 3.6.1.64]
    Other 5'-3' decay factors
      K12584 DCPS, DCS; m7GpppX diphosphatase [EC:3.6.1.59]
      K25168 HELZ; helicase with zinc finger domain [EC:5.6.2.-]
      K28513 SBP1; single-stranded nucleic acid-binding protein
  3'-5' decay
    Core exosome factors
      K07573 CSL4, EXOSC1; exosome complex component CSL4
      K03679 RRP4, EXOSC2; exosome complex component RRP4
      K03681 RRP40, EXOSC3; exosome complex component RRP40
      K11600 RRP41, EXOSC4, SKI6; exosome complex component RRP41
      K12590 RRP46, EXOSC5; exosome complex component RRP46
      K12587 MTR3, EXOSC6; exosome complex component MTR3
      K12589 RRP42, EXOSC7; exosome complex component RRP42
      K12586 RRP43, EXOSC8, OIP2; exosome complex component RRP43
      K03678 RRP45, EXOSC9; exosome complex component RRP45
    Exosome cofactors
      K12585 DIS3, RRP44; exosome complex exonuclease DIS3/RRP44 [EC:3.1.13.-]
      K18681 DIS3L; DIS3-like exonuclease 1 [EC:3.1.13.-]
      K12591 RRP6, EXOSC10; exosome complex exonuclease RRP6 [EC:3.1.13.-]
      K12592 C1D, LRP1; exosome complex protein LRP1
      K12593 MPHOSPH6, MPP6; M-phase phosphoprotein 6, animal type
      K12594 MPP6; M-phase phosphoprotein 6, fungi type
      K12595 SKI7; superkiller protein 7
      K20103 DDX60; ATP-dependent RNA helicase DDX60 [EC:5.6.2.7]
    TRAMP complex
      K03514 PAPD5_7, TRF4; non-canonical poly(A) RNA polymerase PAPD5/7 [EC:2.7.7.19]
      K12597 AIR1_2; protein AIR1/2
      K12598 MTR4, SKIV2L2; ATP-dependent RNA helicase DOB1 [EC:5.6.2.6]
      K12596 TRF5; poly(A) RNA polymerase
    Ski complex
      K12599 SKI2, SKIV2L; antiviral helicase SKI2 [EC:5.6.2.6]
      K12600 SKI3, TTC37; superkiller protein 3
      K12601 SKI8; superkiller protein 8
      K12602 WDR61, REC14, SKI8; WD repeat-containing protein 61
    Ccr4-NOT complex
      K12603 CNOT6, CCR4; CCR4-NOT transcription complex subunit 6 [EC:3.1.13.4]
      K12604 CNOT1, NOT1; CCR4-NOT transcription complex subunit 1
      K12605 CNOT2, NOT2; CCR4-NOT transcription complex subunit 2
      K12580 CNOT3, NOT3; CCR4-NOT transcription complex subunit 3
      K10643 CNOT4, NOT4, MOT2; CCR4-NOT transcription complex subunit 4 [EC:2.3.2.27]
      K12581 CNOT7_8, CAF1, POP2; CCR4-NOT transcription complex subunit 7/8
      K12606 RCD1, CNOT9, CAF40; CCR4-NOT transcription complex subunit 9
      K12607 CNOT10; CCR4-NOT transcription complex subunit 10
      K12608 CAF16; CCR4-NOT complex subunit CAF16
      K12609 CAF120; CCR4-NOT transcriptional complex subunit CAF120
    Pan complex
      K12571 PAN2; PAB-dependent poly(A)-specific ribonuclease subunit 2 [EC:3.1.13.4]
      K12572 PAN3; PAB-dependent poly(A)-specific ribonuclease subunit 3
    Other 3'-5' decay factors
      K01148 PARN, PNLDC1; poly(A)-specific ribonuclease [EC:3.1.13.4]
      K14442 DHX36, RHAU; ATP-dependent RNA helicase DHX36 [EC:5.6.2.6]
      K14443 TOB; protein Tob/BTG
      K05427 CSF2, GMCSF; granulocyte-macrophage colony-stimulating factor
      K18764 NOCT, CCRN4L; nocturnin [EC:3.1.3.108]
      K18416 THEX1, ERI1; 3'-5' exoribonuclease 1 [EC:3.1.-.-]
      K18417 ERI2; ERI1 exoribonuclease 2 [EC:3.1.-.-]
      K12584 DCPS, DCS; m7GpppX diphosphatase [EC:3.6.1.59]
      K19612 PDE12; 2',5'-phosphodiesterase [EC:3.1.13.4 3.1.4.-]
      K22416 IREB2; iron-responsive element-binding protein 2
      K25168 HELZ; helicase with zinc finger domain [EC:5.6.2.-]
      K25165 HELZ2; 3'-5' exoribonuclease HELZ2 [EC:3.1.13.1 5.6.2.6]
      K26109 NRDE2; nuclear exosome regulator NRDE2
      K27396 SMG; protein Smaug
      K27498 FOCAD; focadhesin
      K27407 VTS1; RNA-binding protein VTS1
  Other degradation factors
    RNases
      K01168 RNASE1_2; pancreatic ribonuclease [EC:4.6.1.18]
      K10787 RNASE3, ECP; eosinophil cationic protein [EC:3.1.27.-]
      K16632 RNASE4; ribonuclease 4 [EC:3.1.27.-]
      K01172 RNASE6_7_8; ribonuclease 6/7/8 [EC:3.1.27.-]
      K16633 RNASE11; ribonuclease 11 [EC:3.1.27.-]
      K18668 ZC3H12, MCPIP; ribonuclease ZC3H12 [EC:3.1.-.-]
      K23175 RNU2; ribonuclease U2 [EC:4.6.1.20]

## Prokaryotic type
Bacterial mRNA degradation factors
  RNA degradosome components
    Ribonucreases
      K08300 rne; ribonuclease E [EC:3.1.26.12]
      K08301 rng, cafA; ribonuclease G [EC:3.1.26.-]
      K03685 rnc, DROSHA, RNT1; ribonuclease III [EC:3.1.26.3]
      K12574 rnj; ribonuclease J [EC:3.1.-.-]
      K18682 rny; ribonucrease Y [EC:3.1.-.-]
      K12573 rnr, vacB; ribonuclease R [EC:3.1.13.1]
      K01167 rnaSA; ribonuclease T1 [EC:4.6.1.24]
      K13288 orn, REX2, REXO2; oligoribonuclease [EC:3.1.-.-]
      K03698 cbf, cbf1; 3'-5' exoribonuclease [EC:3.1.-.-]
    Helicases
      K03732 rhlB; ATP-dependent RNA helicase RhlB [EC:5.6.2.7]
      K11927 rhlE; ATP-dependent RNA helicase RhlE [EC:5.6.2.7]
      K05592 deaD, cshA; ATP-dependent RNA helicase DeaD [EC:5.6.2.7]
      K18692 cshB; ATP-dependent RNA helicase CshB [EC:5.6.2.7]
      K03654 recQ; ATP-dependent DNA helicase RecQ [EC:5.6.2.4]
    Other RNA degradosome components
      K01689 ENO1_2_3, eno; enolase 1/2/3 [EC:4.2.1.11]
      K00962 pnp, PNPT1; polyribonucleotide nucleotidyltransferase [EC:2.7.7.8]
      K03628 rho; transcription termination factor Rho
      K00850 pfkA, PFK; 6-phosphofructokinase 1 [EC:2.7.1.11]
  Other RNA degradation factors
    Chaperones
      K04043 dnaK, HSPA9; molecular chaperone DnaK
      K04077 groEL, HSPD1, HSP60, CPN60; chaperonin GroEL [EC:5.6.1.7]
      K03666 hfq; host factor-I protein
    Others
      K00937 ppk1; polyphosphate kinase [EC:2.7.4.1]
      K22468 ppk2; polyphosphate kinase [EC:2.7.4.34]
      K00970 pcnB; poly(A) polymerase [EC:2.7.7.19]
      K08311 nudH; putative (di)nucleoside polyphosphate hydrolase [EC:3.6.1.-]
      K03563 csrA; carbon storage regulator
      K18765 csrD; RNase E specificity factor CsrD
      K02553 rraA, menG; regulator of ribonuclease activity A
      K09893 rraB; regulator of ribonuclease activity B
      K06958 rapZ; RNase adapter protein RapZ
      K03727 helY; ATP-dependent RNA helicase HelY [EC:5.6.2.6]
      K03578 hrpA; ATP-dependent RNA helicase HrpA [EC:5.6.2.6]
      K03579 hrpB; ATP-dependent RNA helicase HrpB [EC:5.6.2.6]
    Bacterial Small RNA Regulators
      K18502 dsrA; small regulatory RNA DsrA
      K18503 chiX, sroB; small regulatory RNA ChiX
      K18504 arcZ; small regulatory RNA ArcZ
      K15841 glmY; small regulatory RNA GlmY
      K18505 glmZ; small regulatory RNA GlmZ
      K18506 sgrS; small regulatory RNA SgrS
      K18507 ryhB; small regulatory RNA RyhB
      K18508 rybB; small regulatory RNA RybB
      K18509 rydC; small regulatory RNA RydC
      K18510 fnrS; small regulatory RNA FnrS
      K18511 micA; small regulatory RNA MicA
      K18512 micC; small regulatory RNA MicC
      K18513 micF; small regulatory RNA MicF
      K18514 mgrR; small regulatory RNA MgrR
      K18515 csrB; small regulatory RNA CsrB
      K18516 csrC; small regulatory RNA CsrC
      K18517 dicF; small regulatory RNA DicF
      K18518 rprA; small regulatory RNA RprA
      K18519 rseX; small regulatory RNA RseX
      K18520 cyaR, ryeE; small regulatory RNA CyaR
      K18521 gcvB; small regulatory RNA GcvB
      K18522 omrA, rygA; small regulatory RNA OmrA
      K18523 omrB, rygB; small regulatory RNA OmrB
      K18525 gadY; small regulatory RNA GadY
      K18526 istR; sRNA antisense regulator of TisB protein
      K18527 spf; small regulatory RNA Spot 42
      K18528 oxyS; small regulatory RNA OxyS
Archeal mRNA degradation factors
  Exosome components
    Core exosome
      K03679 RRP4, EXOSC2; exosome complex component RRP4
      K07573 CSL4, EXOSC1; exosome complex component CSL4
    Cofactors
      K11600 RRP41, EXOSC4, SKI6; exosome complex component RRP41
      K12589 RRP42, EXOSC7; exosome complex component RRP42
    Others
      K03725 K03725; putative ATP-dependent RNA helicase [EC:5.6.2.-]
